Relations of Homo sapiens ZNF385B in Comparative Toxicogenomics Database, through Pathway Commons
This database curates links between chemicals and genes. Its gene-to-gene pairs are inferred by rule, often only because both genes are linked to the same chemical, so the cited papers may not show a direct effect.

ZNF385B has its expression controlled by NOG [PMID 27188386]; TGFB1 [PMID 30165855].
ZNF385B is affected by 17beta-estradiol [PMID 30165855]; 17beta-hydroxy-5alpha-androstan-3-one [PMID 29581250]; 2,3,7,8-tetrachlorodibenzodioxine [PMID 20106945, 21632981]; 5-aza-2'-deoxycytidine [PMID 21095227]; Arsenic [PMID 25304211]; CGP 52608 [PMID 28238834]; Resveratrol [PMID 19167446, 23557933]; S-(1,2-dichlorovinyl)-L-cysteine [PMID 35811015]; aflatoxin B1 [PMID 22100608, 27153756]; all-trans-retinoic acid [PMID 23724009]; azathioprine [PMID 22623647]; benzo[a]pyrene [PMID 20106945, 21632981, 27901495]; bisphenol A [PMID 31601247]; caffeine [PMID 35688186]; carbamazepine [PMID 25979313]; copper(II) sulfate [PMID 19549813]; coumestrol [PMID 19167446]; cyclosporin A [PMID 20106945, 25562108]; dicrotophos [PMID 28302478]; dorsomorphin [PMID 27188386]; entinostat [PMID 26272509, 27188386]; fulvestrant [PMID 31601247]; lipopolysaccharide [PMID 35811015]; mercury dibromide [PMID 26272509, 27188386]; methylmercury chloride [PMID 28001369].
ZNF385B is affected by nickel atom [PMID 24768652, 25583101]; p-chloromercuribenzoic acid [PMID 26272509, 27188386]; panobinostat [PMID 26272509, 27188386]; paracetamol [PMID 29067470]; phenylmercury acetate [PMID 26272509, 27188386]; quercetin [PMID 21632981]; temozolomide [PMID 31758290]; trichostatin A [PMID 24935251, 26272509, 27188386]; triclosan [PMID 30510588]; tris(2-butoxyethyl) phosphate [PMID 29024780]; urethane [PMID 28818685]; valproic acid [PMID 23179753, 24383497, 24935251, 25979313, 26272509, 27188386 and 2 more]; vorinostat [PMID 26272509, 27188386]; zoledronic acid [PMID 24714768].
ZNF385B is in a complex with RORA.